MNXR201948: reaction in the MetaNetX namespace

Reaction: GMP (MNXM1101285) [side 1] + CTP (MNXM1103718) [side 2] = GMP (MNXM1101285) [side 2] + CTP (MNXM1103718) [side 1]
Mass and charge balanced. Transport between compartments.

The same reaction in each source database:
- Rhea 73627: GMP(in) + CTP(out) = GMP(out) + CTP(in)
